MNXR166533: prostamide/prostaglandin F2alpha synthase

Reaction: [thioredoxin]-dithiol + prostaglandin H2 = [thioredoxin]-disulfide + prostaglandin F2alpha
Not balanced or not checked.
Compounds:
- [thioredoxin]-dithiol (MNXM1090213; rheaG:10698)
- prostaglandin H2 (MNXM730289; chebi:57405), C20H31O5, charge -1, SMILES CCCCC[C@H](O)/C=C/[C@@H]1[C@@H](C/C=C\CCCC(=O)[O-])[C@@H]2C[C@H]1OO2
- [thioredoxin]-disulfide (MNXM1090214; rheaG:10700)
- prostaglandin F2alpha (MNXM1364070; chebi:57404), C20H33O5, charge -1, SMILES CCCCC[C@H](O)/C=C/[C@@H]1[C@@H](C/C=C\CCCC(=O)[O-])[C@@H](O)C[C@H]1O
EC numbers: 1.11.1.20 (prostamide/prostaglandin F2alpha synthase)

The same reaction in each source database:
- Rhea 28214: prostaglandin H2 + [thioredoxin]-dithiol = prostaglandin F2alpha + [thioredoxin]-disulfide
